# PPIP5K1
Organism: Homo sapiens
Identifier: Q6PFW1
Protein name: Inositol hexakisphosphate and diphosphoinositol-pentakisphosphate kinase 1

Regulation collected from pathway and interaction resources:
- Signalling regulators without a cited paper, each activates PPIP5K1: IFIH1, NOD2, PLAAT4, RIGI, ZNFX1 [KEGG]
- Signalling regulators without a cited paper, each inhibits PPIP5K1: NLRP14, NLRX1 [KEGG]

Intercellular roles and location: intracellular, plasma membrane